CDs induced apoptosis (programmed cell death) is light-dependent, which can be categorized into two different pathways: intrinsic pathway and extrinsic pathway
Light-responsive nanotherapeutic carbon dots: a next generation tool for cancer phototherapy. Hong Hui Jing, et al. J Natl Cancer Cent. 2026 Feb;6(1). PMC12925875, F4

CDs induced apoptosis (programmed cell death) is light-dependent, which can be categorized into two different pathways: intrinsic pathway and extrinsic pathway. Bak, Bcl-2 antagonist/killer; Bax, Bcl-2–associated X protein; Bcl-2, B-cell lymphoma 2; BH3 protein, Bcl-2 homology 3–only protein; Bid, BH3-interacting domain death agonist; DNA, deoxyribonucleic acid; DISC, death-inducing signaling complex; ER stress, endoplasmic reticulum stress; FADD, Fas-associated death domain; ROS, reactive oxygen species; tBid, truncated Bid

Possible Homo sapiens genes, matched automatically to the figure's text: BAX, FADD, BID
Possible Mus musculus genes, matched automatically to the figure's text: Bax, Fadd, Bid
